One subsystem of OptFlux repository model iJK849, a genome-scale metabolic model of an organism that the file does not name: 2 reactions.

1. citrate synthase
   acca + H2O + oxaloacet => cit + CoA  (compartment x)

2. aconitate hydratase 1
   cit <=> isocit  (compartment x)

Subsystem: glyoxylate